microRNA: hsa-miR-7114-5p
Species: Mus musculus
Database: miRTarBase
Content: experimentally tested microRNA to target interactions; genes are those of the organism named

Weak evidence from HITS-CLIP聽, PMID 24038734 (1):
- Tnfrsf10b (tumor necrosis factor receptor superfamily, member 10b)
